Notch and Wnt signaling pathways
Notch and Wnt Dysregulation and Its Relevance for Breast Cancer and Tumor Initiation. Eike-Benjamin Braune, et al. Biomedicines. 2018 Dec;6(4):101. PMC6315509, F1

The Notch and Wnt signaling pathways. (A) The Notch pathway. A schematic depiction of the proteins in the core Notch signaling pathway. Upon ligand-receptor interaction, the Notch intracellular domain (NICD) is released and forms a ternary complex with MAML and CSL (a DNA-binding protein) in the nucleus to control downstream gene activation. (B) The canonical Wnt pathway. The Wnt ligand is modified by porcupine in the ligand-producing cells and interacts with the Frizzled (FZD) receptor. The ligand-activated FZD and Low Density Lipoprotein Receptor-related Protein (LRP5/6) receptors downregulate the activity of the destruction (Dishevelled (Dvl)/Axin/Glycogen synthase kinase 3β (GSK3β)) complex, leading to accumulation of β-catenin (β-cat), and its localization to the cell nucleus. In the nucleus, β-catenin cooperates with T-Cell factor/lymphoid enhancer factor (TCF/LEF) to regulate gene expression.

Candidate Homo sapiens genes, from OCR of the figure and alias matching: LRP6, LRP5, GSK3B
